Organism: Staphylococcus aureus (strain Mu50 / ATCC 700699)

Sub-pathway: phosphatidylglycerol from CDP-diacylglycerol
Step 1 of 2: CDP-diacylglycerol--glycerol-3-phosphate 3-phosphatidyltransferase, gene pgsA (SAV1283), UniProt P63755, EC 2.7.8.5
  a CDP-1,2-diacyl-sn-glycerol + sn-glycerol 3-phosphate = a 1,2-diacyl-sn-glycero-3-phospho-(1'-sn-glycero-3'-phosphate) + CMP + H(+) [RHEA:12593]
  Location: Cell membrane; Multi-pass membrane protein
  Function: This protein catalyzes the committed step to the synthesis of the acidic phospholipids.

Pathway: phosphatidylglycerol biosynthesis (phospholipid metabolism) in Staphylococcus aureus (strain Mu50 / ATCC 700699).
